Organism: Homo sapiens (Human)

Member: Thymidylate kinase, gene DTYMK, UniProt P23919, EC 2.7.4.9
  dTMP + ATP = dTDP + ADP [RHEA:13517] PMID:12614151, PMID:2017365, PMID:34918187, PMID:8024690, PMID:18469
  Cofactors: Mg(2+)
  Function: Catalyzes the phosphorylation of thymidine monophosphate (dTMP) to thymidine diphosphate (dTDP), the immediate precursor for the DNA building block dTTP, with ATP as the preferred phosphoryl donor in the presence of Mg(2+).
  Evidence for the pathway: experimental (PMID:18469)
Member: Thymidylate synthase, gene TYMS, UniProt P04818, EC 2.1.1.45
  dUMP + (6R)-5,10-methylene-5,6,7,8-tetrahydrofolate => 7,8-dihydrofolate + dTMP [RHEA:12104] PMID:11278511
  Location: Nucleus. Cytoplasm. Mitochondrion. Mitochondrion matrix. Mitochondrion inner membrane
  Function: Catalyzes the reductive methylation of 2'-deoxyuridine 5'-monophosphate (dUMP) to thymidine 5'-monophosphate (dTMP), using the cosubstrate, 5,10- methylenetetrahydrofolate (CH2H4folate) as a 1-carbon donor and reductant and contributes to the mitochondrial and nuclear de novo thymidylate biosynthesis pathway.
  Evidence for the pathway: curator inference (PMID:11278511)

Pathway: dTTP biosynthesis (pyrimidine metabolism) in Homo sapiens (Human).
